Relations of Homo sapiens SLX1B in Comparative Toxicogenomics Database, through Pathway Commons

SLX1B is affected by aflatoxin B1 [PMID 27153756]; cobalt dichloride [PMID 19376846]; valproic acid [PMID 29154799].